Regulon: MntR regulon
Species: Rhodobacterales bacterium HTCC2654
Database: RegPrecise 3
Biological process: Manganese homeostasis
Effector: Manganese ion, (Mn2+)
Regulator family: DtxR
Regulator locus tag: RB2654_22338
Regulog: MntR - Rhodobacterales
Regulator type: Transcription factor
Regulation mode: repressor
Size: 3 genes in 2 operons
Method: comparative genomics reconstruction; positions are relative to the first gene's start codon

Regulated operons:
Operon mntR
  Site: AAAGTTAGACATGGCTAACTTA at -77 (score 6.5)
  mntR (RB2654_22338): Manganese homeostasis transcriptional regulator MntR, DtxR family
Operon COG2132-COG0428
  Site: GGAGTTAAAAGATGCTGACTCG at -98 (score 4.6)
  COG2132 (RB2654_12814): Putative metal oxidase
  COG0428 (RB2654_12809): Putative metal cation transporter
